Reaction: ATP + D-Mannose <-> ADP + D-Mannose 6-phosphate (SABIO-RK)

Aeropyrum pernix: glucokinase (EC 2.7.1.2), glk (Q9YA47). Source: The First Archael ATP-Dependent Glucokinase, from the Hyperthermophilic Crenarchaeon Aeropyrum pernix, Represents a Monomeric, Extremely Thermophilic ROK Glucokinase with Broad Hexose Specificity (PMID 12374829).
  ATP + D-Mannose => ADP + D-Mannose 6-phosphate; rate law Michaelis-Menten; pH 6.2, 90 °C; kcat/Km(D-Mannose) 1.2e+05 M^-1 s^-1, concentration(ATP) 0.002 M, kcat 13 s^-1, Km(D-Mannose) 0.00011 M, concentration(unknown compound) 0.002 mg/ml, concentration(D-Mannose) 0.005 M, Vmax 0.0003167 katal g^-1
Asterias amurensis: hexokinase (EC 2.7.1.1). Source: Purification and properties of hexokinase from the starfish, Asterias amurensis (PMID 893376).
  D-Mannose + ATP => D-Mannose 6-phosphate + ADP; tissue pyloric cecum; pH 7.4, 21 °C; Km(D-Mannose) 5e-05 M, concentration(ATP) 0.002 M
Bacteroides fragilis: hexokinase (EC 2.7.1.1), Q64YW5. Source: Characterization of the RokA and HexA broad-substrate-specificity hexokinases from Bacteroides fragilis and their role in hexose and N-acetylglucosamine utilization (PMID 15659667).
  ATP + D-Mannose => ADP + D-Mannose 6-phosphate; pH 7; Vmax 0.0008333 mol s^-1 g^-1, Km(D-Mannose) 0.00175 M, concentration(ATP) 0.002 M
Candida albicans: hexokinase (EC 2.7.1.1), HXK1 (Q59RW5). Source: Identification and characterization of the genes for N-acetylglucosamine kinase and N-acetylglucosamine-phosphate deacetylase in the pathogenic fungus Candida albicans (PMID 11298769).
  ATP + D-Mannose => D-Mannose 6-phosphate + ADP; recombinant; pH 7.5, 37 °C; concentration(D-Mannose) 0 to 0.001 M, Km(D-Mannose) 0.000426 M, concentration(unknown compound) 0.1 mg/ml, concentration(ATP) 0.001 M
Drosophila melanogaster: hexokinase (EC 2.7.1.1). Source: Multiple forms of Drosophila hexokinase. Purification, biochemical and immunological characterization (PMID 6768723).
  D-Mannose + ATP => D-Mannose 6-phosphate + ADP; rate law Michaelis-Menten; pH 8, 25 °C; concentration(D-Mannose) 0 to 0.01 M, concentration(ATP) 0.002 M, Km(D-Mannose) 0.00019 ± 5e-05 M
  ATP + D-Mannose => D-Mannose 6-phosphate + ADP; rate law Michaelis-Menten; pH 8, 25 °C; Km(D-Mannose) 0.00029 ± 3e-05 M, concentration(ATP) 0.002 M, concentration(D-Mannose) 0 to 0.01 M
  ATP + D-Mannose => ADP + D-Mannose 6-phosphate; rate law Michaelis-Menten; pH 8, 25 °C; Km(D-Mannose) 0.00033 ± 7e-05 M, concentration(ATP) 0.002 M, concentration(D-Mannose) 0 to 0.01 M
Entamoeba histolytica: hexokinase (EC 2.7.1.1), HXK1 (Q27647). Source: Differences in substrate specificity and kinetic properties of the recombinant hexokinases HXK1 and HXK2 from Entamoeba histolytica (PMID 10613700).
  ATP + D-Mannose => ADP + D-Mannose 6-phosphate; rate law Michaelis-Menten; recombinant; pH 8, 30 °C; concentration(ATP) 0.002 M, Km(D-Mannose) 0.00103 ± 0.00013 M, concentration(unknown compound) 0.001 mg/ml, concentration(D-Mannose) 0.005 M, kcat 180 ± 8 s^-1
Escherichia coli: allose kinase (EC 2.7.1.55), alsK (P32718). Source: Divergent evolution of function in the ROK sugar kinase superfamily: role of enzyme loops in substrate specificity (PMID 17979299).
  ATP + D-Mannose => ADP + D-Mannose 6-phosphate; rate law Michaelis-Menten; recombinant; pH 7.6, 25 °C; concentration(ATP) 0.0075 M, kcat 0.5 ± 0.1 s^-1, kcat/Km(D-Mannose) 1.2 ± 0.2 M^-1 s^-1, Km(D-Mannose) 0.39 ± 0.07 M
  D-Mannose + ATP => ADP + D-Mannose 6-phosphate
Escherichia coli: N-acylmannosamine kinase (EC 2.7.1.60).
  D-Mannose + ATP => D-Mannose 6-phosphate + ADP; rate law Michaelis-Menten; recombinant; pH 7.6, 25 °C; Km(D-Mannose) 0.084 ± 0.002 M, concentration(ATP) 0.0075 M, kcat 25 ± 0.2 s^-1, kcat/Km(D-Mannose) 300 ± 10 M^-1 s^-1
Escherichia coli: N-acylmannosamine kinase (EC 2.7.1.60), nanK (P45425). Source: Divergent evolution of function in the ROK sugar kinase superfamily: role of enzyme loops in substrate specificity (PMID 17979299).
  D-Mannose + ATP => ADP + D-Mannose 6-phosphate
  values for wildtype NanK, pH 7.6, 25.0 °C: Km(D-Mannose) 0.084 M, kcat(D-Mannose) 25 s^-1, kcat/Km(D-Mannose) 300 M^-1 s^-1
  values for mutant NanK L84P, pH 7.6, 25.0 °C: Km(D-Mannose) 0.023 M, kcat(D-Mannose) 62 s^-1, kcat/Km(D-Mannose) 2800 M^-1 s^-1
Gallus gallus: hexokinase (EC 2.7.1.1). Source: Insulin effects on brain energy metabolism and the related hexokinase distribution (PMID 4421827).
  ATP + D-Mannose => ADP + D-Mannose 6-phosphate; tissue brain; pH 7.5, 25 °C; concentration(ATP) 0.0067 M, Km(D-Mannose) 9e-05 M
  ATP + D-Mannose => D-Mannose 6-phosphate + ADP; tissue brain; pH 7.5, 25 °C; concentration(ATP) 0.0067 M, Km(D-Mannose) 0.0001 M
  D-Mannose + ATP => D-Mannose 6-phosphate + ADP; tissue brain; inhibited by Glucose 6-phosphate; rate law Competitive inhibition; pH 7.5, 25 °C; concentration(D-Mannose) 0.001 M, concentration(Glucose 6-phosphate) 0 to 0.00014 M, concentration(ATP) 0.0005 to 0.002 M, Ki(Glucose 6-phosphate) 3e-05 M
Homo sapiens: hexokinase (EC 2.7.1.1). Source: Purification and some properties of human erythrocyte hexokinase (PMID 953036).
  D-Mannose + ATP => D-Mannose 6-phosphate + ADP; tissue erythrocyte; pH 7.25, 37 °C; concentration(ATP) 0.005 M, Km(D-Mannose) 0.0006 M
Homo sapiens: hexokinase (EC 2.7.1.1), HK1 (P19367). Source: Purification, properties, and evidence for two subtypes of human placenta hexokinase type I (PMID 3341751).
  D-Mannose + ATP => D-Mannose 6-phosphate + ADP; tissue placenta; rate law Michaelis-Menten; pH 8.1, 37 °C; concentration(ATP) 0.005 M, concentration(D-Mannose) 0 to 0.005 M, Vmax 0.003401 mol s^-1 g^-1, Km(D-Mannose) 0.0001 M
Homo sapiens: hexokinase (EC 2.7.1.1), HK1 (P19367). Source: Hereditary nonspherocytic hemolytic anemia due to a new hexokinase variant with reduced stability (PMID 4027385).
  ATP + D-Mannose => D-Mannose 6-phosphate + ADP; tissue erythrocyte; pH 7.2, 37 °C; concentration(ATP) 0.005 M, Km(D-Mannose) 8e-05 ± 1e-05 M
  D-Mannose + ATP => ADP + D-Mannose 6-phosphate; tissue erythrocyte; pH 7.2, 37 °C; Km(D-Mannose) 7e-05 ± 1e-05 M, concentration(ATP) 0.005 M
Homo sapiens: hexokinase (EC 2.7.1.1), HK1 (P19367). Source: Multiple forms of  Human Red Blood Cell Hexokinase (PMID 7061426).
  D-Mannose + ATP => ADP + D-Mannose 6-phosphate; tissue erythrocyte; pH 8.1, 37 °C; Km(D-Mannose) 7e-05 M
  ATP + D-Mannose => ADP + D-Mannose 6-phosphate; tissue erythrocyte; pH 8.1, 37 °C; Km(D-Mannose) 7e-05 M
  D-Mannose + ATP => ADP + D-Mannose 6-phosphate; tissue erythrocyte; pH 8.1, 37 °C; Km(D-Mannose) 0.0001 M
Homo sapiens: hexokinase (EC 2.7.1.1), GCK (P35557). Source: Human beta-cell glucokinase. Dual role of Ser-151 in catalysis and hexose affinity (PMID 7730377).
  D-Mannose + ATP => ADP + D-Mannose 6-phosphate; tissue pancreatic beta cell; recombinant; pH 7.5, 30 °C; concentration(D-Mannose) 5e-05 to 0.6 M, Vmax 0.001133 katal g^-1, Km(D-Mannose) 0.0044 ± 0.0003 M
  ATP + D-Mannose => D-Mannose 6-phosphate + ADP; tissue pancreatic beta cell
  D-Mannose + ATP => D-Mannose 6-phosphate + ADP; tissue pancreatic beta cell
  D-Mannose + ATP => ADP + D-Mannose 6-phosphate; tissue pancreatic beta cell
Homo sapiens: glucokinase (EC 2.7.1.2), GCK (P35557). Source: Sugar specificity of human beta-cell glucokinase: Correlation of molecular models with kinetic measurements (PMID 7742312).
  ATP + D-Mannose => D-Mannose 6-phosphate + ADP; tissue pancreatic beta cell; rate law Hill Cooperativity; recombinant; pH 7.5, 30 °C; kcat 56.4 s^-1, Hill coefficient(D-Mannose) 1.12 ± 0.14, Vmax 0.00112 mol s^-1 g^-1, Hill constant(D-Mannose) 0.00435 ± 0.00034 M, concentration(ATP) 0.001 M
Homo sapiens: glucokinase (EC 2.7.1.2), GCK (P35557). Source: Site-directed mutagenesis studies on the determinants of sugar specificity and cooperative behavior of human ß-cell Glucokinase (PMID 7961659).
  ATP + D-Mannose => D-Mannose 6-phosphate + ADP; tissue pancreatic beta cell; rate law Hill Cooperativity; recombinant; pH 7.5, 30 °C; concentration(D-Mannose) 0.005 to 1.8 M, kcat 56 s^-1, Hill coefficient(D-Mannose) 1.12 ± 0.14, Hill constant(D-Mannose) 0.0044 ± 0.0003 M, concentration(ATP) 0.001 M
  D-Mannose + ATP => ADP + D-Mannose 6-phosphate; tissue pancreatic beta cell
  ATP + D-Mannose => ADP + D-Mannose 6-phosphate; tissue pancreatic beta cell
  ATP + D-Mannose => D-Mannose 6-phosphate + ADP; tissue pancreatic beta cell
Homo sapiens: glucokinase (EC 2.7.1.2), GCK (P35557). Source: Kinetics and specificity of human B-cell glucokinase: relevance to hexose-induced insulin release (PMID 8679719).
  D-Mannose + ATP => D-Mannose 6-phosphate + ADP; tissue B-cell; rate law Michaelis-Menten; pH 7.5, 30 °C; Km(D-Mannose) 0.0046 M, Vmax 0.000595 mol s^-1 g^-1, concentration(ATP) 0.005 M, concentration(D-Mannose) 0.01 to 0.12 M
Lactococcus lactis subsp. lactis: fructokinase (EC 2.7.1.4), scrK (Q9CFI9). Source: Uptake and metabolism of sucrose by Streptococcus lactis (PMID 6267012).
  ATP + D-Mannose => D-Mannose 6-phosphate + ADP; Km(D-Mannose) 0.00024 M
Lysinibacillus sphaericus: glucokinase (EC 2.7.1.2), glck (A0SZU9). Source: Molecular characterization of a glucokinase with broad hexose specificity from Bacillus sphaericus strain C3-41 (PMID 17400775).
  D-Mannose + ATP => D-Mannose 6-phosphate + ADP
Nicotiana tabacum: hexokinase (EC 2.7.1.1). Source: Isolation and functional characterization of a novel plastidic hexokinase from Nicotiana tabacum (PMID 15670855).
  D-Mannose + ATP => D-Mannose 6-phosphate + ADP; tissue leaf; pH 8.4, 30 °C; Vmax 8.167e-08 ± 1.667e-09 mol s^-1 g^-1, concentration(ATP) 0.004 M, Km(D-Mannose) 2.1e-05 ± 2e-06 M
Nicotiana tabacum: hexokinase (EC 2.7.1.1), HXK2 (Q6Q8A5). Source: Isolation and functional characterization of a novel plastidic hexokinase from Nicotiana tabacum (PMID 15670855).
  ATP + D-Mannose => ADP + D-Mannose 6-phosphate; tissue leaf; recombinant; pH 8.4, 30 °C; concentration(ATP) 0.004 M, Vmax 3.833e-07 ± 5e-09 mol s^-1 g^-1, Km(D-Mannose) 9.6e-05 ± 5e-06 M
Oryctolagus cuniculus: hexokinase (EC 2.7.1.1). Source: Solubilization, purification, and properties of rabbit brain hexokinase (PMID 7114848).
  D-Mannose + ATP => D-Mannose 6-phosphate + ADP; tissue brain; rate law Michaelis-Menten; pH 8.1, 37 °C; Km(D-Mannose) 0.0001 M, concentration(ATP) 0.005 M
Oryctolagus cuniculus: hexokinase (EC 2.7.1.1). Source: Rabbit red blood cell hexokinase. Evidence for two distinct forms, and their purification and characterization from reticulocytes (PMID 7263629).
  D-Mannose + ATP => ADP + D-Mannose 6-phosphate; tissue reticulocyte; pH 8.1, 37 °C; Km(D-Mannose) 0.0001 M, concentration(ATP) 0.005 M
  ATP + D-Mannose => ADP + D-Mannose 6-phosphate; tissue reticulocyte; pH 8.1, 37 °C; Km(D-Mannose) 0.00015 M, concentration(ATP) 0.005 M
Oryctolagus cuniculus: hexokinase (EC 2.7.1.1). Source: Rabbit red blood cell hexokinase. Purification and properties (PMID 7354051).
  ATP + D-Mannose => D-Mannose 6-phosphate + ADP; tissue erythrocyte; rate law Michaelis-Menten; pH 8.1, 37 °C; concentration(ATP) 0.005 M, Km(D-Mannose) 0.00071 M
Pisum sativum: glucokinase (EC 2.7.1.2). Source: Glucokinase of pea seeds (PMID 13840).
  D-Mannose + ATP => D-Mannose 6-phosphate + ADP; tissue seed; cofactor Mg2+; pH 8.2, 39 °C; concentration(Mg2+) 0.005 M, Km(D-Mannose) 0.0005 M, Vmax 1.833e-07 mol s^-1 g^-1, concentration(ATP) 0.005 M
Rattus norvegicus: glucokinase (EC 2.7.1.2).
  D-Mannose + ATP => D-Mannose 6-phosphate + ADP; rate law Michaelis-Menten; pH 7.5, 28 °C; concentration(D-Mannose) 0.008 to 0.1 M, Km(D-Mannose) 0.05 M, concentration(unknown compound) 5e-07 katal l^-1, concentration(ATP) 0.005 M
Rattus norvegicus: glucokinase (EC 2.7.1.2), Gck (P17712). Source: The physiological role of glucokinase binding and translocation in hepatocytes (PMID 9762360).
  D-Mannose + ATP => D-Mannose 6-phosphate + ADP; tissue hepatocyte; rate law Hill Cooperativity; pH 7.5; concentration(D-Mannose 6-phosphate) 0 to 0.1 M, Hill coefficient(D-Mannose 6-phosphate) 1.45, S_half(D-Mannose 6-phosphate) 0.019 M, concentration(ATP) 0.003 M
Saccharomyces cerevisiae: hexokinase (EC 2.7.1.1), HXK2 (P04807). Source: Substrate synergism and the kinetic mechanism of yeast hexokinase (PMID 7041974).
  D-Mannose + ATP => ADP + D-Mannose 6-phosphate; cofactor Mg2+; rate law Random Bi Bi; pH 8, 25 °C; Km(ATP) 2.8e-05 ± 6e-06 M, Km(D-Mannose) 9e-05 M, Vmax/Km(ATP) 0.96, specific enz. activity 2.217e-06 to 5.55e-06 katal l^-1, Vmax 0.42
  D-Mannose + ATP => D-Mannose 6-phosphate + ADP; cofactor Mg2+; rate law Random Bi Bi; pH 8, 25 °C; Kd(ATP) 1.3e-05 ± 4e-06 M, Km(D-Mannose) 9.1e-05 ± 5e-06 M, Vmax 0.42, specific enz. activity 2.217e-06 to 5.55e-06 katal l^-1, Km(ATP) 2.5e-05 ± 2e-06 M, Kd(D-Mannose) 4.8e-05 ± 1.5e-05 M
  D-Mannose 6-phosphate + ADP => D-Mannose + ATP; cofactor Mg2+; rate law Random Bi Bi; pH 7.5, 25 °C; Kd(ADP) 0.00028 ± 8e-05 M, Km(D-Mannose 6-phosphate) 0.00066 ± 0.0001 M, specific enz. activity 2.217e-06 to 5.55e-06 katal l^-1, Km(ADP) 1e-05 ± 2e-05 M, Vmax 0.95, Kd(D-Mannose 6-phosphate) 0.015 ± 0.027 M
Saccharomyces cerevisiae: glucokinase (EC 2.7.1.2), GLK1 (P17709). Source: Inhibition and inactivation of glucose-phosphorylating enzymes from Saccharomyces cerevisiae by D-xylose (PMID 3906028).
  D-Mannose + ATP => ADP + D-Mannose 6-phosphate; pH 7.5, 25 °C; concentration(ATP) 0.01 M, Km(D-Mannose) 4e-05 M
Schizosaccharomyces pombe: hexokinase (EC 2.7.1.1), hxk2 (P50521). Source: Schizosaccharomyces pombe possesses an unusual and a conventional hexokinase: biochemical and molecular characterization of both hexokinases (PMID 8549830).
  ATP + D-Mannose => D-Mannose 6-phosphate + ADP; recombinant; concentration(ATP) 0.001 M, Km(D-Mannose 6-phosphate) 7e-05 M
Schizosaccharomyces pombe: hexokinase (EC 2.7.1.1), hxk1 (Q09756). Source: Schizosaccharomyces pombe possesses an unusual and a conventional hexokinase: biochemical and molecular characterization of both hexokinases (PMID 8549830).
  ATP + D-Mannose => ADP + D-Mannose 6-phosphate; recombinant; concentration(ATP) 0.001 M, Km(D-Mannose) 0.00013 M
Solanum chacoense: hexokinase (EC 2.7.1.1).
  D-Mannose + ATP => D-Mannose 6-phosphate + ADP; rate law Michaelis-Menten; recombinant; pH 8, 30 °C; concentration(D-Mannose) 0 to 0.005 M, kcat/Km(D-Mannose) 1.23e+05 M^-1 s^-1, Km(D-Mannose) 3e-05 ± 4e-06 M, concentration(ATP) 0.001 M, kcat 3.69 ± 0.47 s^-1
Solanum tuberosum: hexokinase (EC 2.7.1.1), HXK1 (O64390). Source: Antisense repression of hexokinase 1 leads to an overaccumulation of starch in leaves of transgenic potato plants but not to significant changes in tuber carbohydrate metabolism (PMID 10482667).
  ATP + D-Mannose => D-Mannose 6-phosphate + ADP; rate law Michaelis-Menten; recombinant; pH 8; Vmax 3.683e-06 mol s^-1 g^-1, concentration(ATP) 0.0025 M, Km(D-Mannose) 2.9e-05 M
Sulfolobus tokodaii: hexokinase (EC 2.7.1.1), ST2354 (Q96Y14). Source: Identification and characterization of an ATP-dependent hexokinase with broad substrate specificity from the hyperthermophilic archaeon Sulfolobus tokodaii (PMID 16484213).
  D-Mannose + ATP => D-Mannose 6-phosphate + ADP; rate law Michaelis-Menten; recombinant; pH 7.5, 50 °C; concentration(D-Mannose) 2.5e-05 to 0.0015 M, concentration(ATP) 0.002 M, Vmax 0.0017 ± 3.167e-05 mol s^-1 g^-1, Km(D-Mannose) 0.00013 ± 9e-06 M, kcat/Km(D-Mannose) 4.2e+05 M^-1 s^-1
Sus scrofa: hexokinase (EC 2.7.1.1).
  ATP + D-Mannose => D-Mannose 6-phosphate + ADP; rate law Michaelis-Menten; pH 8.1, 30 °C; concentration(ATP) 0.005 M, Vmax 4.167e-09 katal, Km(D-Mannose) 1.4e-05 M
Thermoproteus tenax: hexokinase (EC 2.7.1.1), hxk (Q7ZAH1). Source: The hexokinase of the hyperthermophile Thermoproteus tenax. ATP-dependent hexokinases and ADP-dependent glucokinases, teo alternatives for glucose phosphorylation in Archaea (PMID 12626506).
  D-Mannose + ATP => ADP + D-Mannose 6-phosphate; rate law Michaelis-Menten; recombinant; pH 7.5, 50 °C; concentration(D-Mannose) 0.02 M, concentration(ATP) 0.002 M, Vmax 9.5e-05 katal g^-1, Km(D-Mannose) 4.3e-05 M, concentration(unknown compound) 0.01 to 0.02 mg/ml
Trypanosoma brucei: hexokinase (EC 2.7.1.1), Tb10.70.5800 (Q38C41). Source: Activity of a second Trypanosoma brucei hexokinase is controlled by an 18-amino-acid C-terminal tail (PMID 17028241).
  D-Mannose + ATP => D-Mannose 6-phosphate + ADP; cofactor Magnesium chloride
  values for wildtype HK1, pH 7.9: Km(D-Mannose) 3e-05 M
  values for mutant HK2C1 (C-terminus of HK1), pH 7.9: Km(D-Mannose) 5e-05 M
Trypanosoma brucei: hexokinase (EC 2.7.1.1), HK (Q95PL2). Source: Activity of a second Trypanosoma brucei hexokinase is controlled by an 18-amino-acid C-terminal tail (PMID 17028241).
  ATP + D-Mannose => ADP + D-Mannose 6-phosphate; cofactor Magnesium chloride; rate law Michaelis-Menten; recombinant; pH 7.9; concentration(Magnesium chloride) 0.033 M, Km(D-Mannose) 3e-05 ± 1e-05 M
Trypanosoma cruzi: hexokinase (EC 2.7.1.1).
  ATP + D-Mannose => D-Mannose 6-phosphate + ADP; rate law Michaelis-Menten; pH 7.4, 37 °C; concentration(ATP) 0.005 M, Km(D-Mannose) 0.0002 M